Reaction: L-Homocysteine + 5-Methyltetrahydropteroylpenta-L-glutamate <-> L-Methionine + Tetrahydropteroylpenta-L-gamma-glutamate (SABIO-RK)

Arabidopsis thaliana: 5-methyltetrahydropteroyltriglutamate---homocysteine S-methyltransferase (EC 2.1.1.14), MS1 (O50008). Source: Methionine metabolism in plants: chloroplasts are autonomous for de novo methionine synthesis and can import S-adenosylmethionine from the cytosol (PMID 15024005).
  - 5-Methyltetrahydropteroylpenta-L-glutamate + L-Homocysteine => Tetrahydropteroylpenta-L-gamma-glutamate + L-Methionine; recombinant; pH 7.2, 30 °C; concentration(L-Homocysteine) 0.002 M, Km(5-Methyltetrahydropteroylpenta-L-glutamate) 6e-05 ± 7e-06 M, concentration(5-Methyltetrahydropteroylpenta-L-glutamate) 0 to 0.00015 M, specific enz. activity 4.417e-07 ± 6.167e-08 mol s^-1 g^-1
Arabidopsis thaliana: 5-methyltetrahydropteroyltriglutamate---homocysteine S-methyltransferase (EC 2.1.1.14), MS3 (Q0WNZ5). Source: Methionine metabolism in plants: chloroplasts are autonomous for de novo methionine synthesis and can import S-adenosylmethionine from the cytosol (PMID 15024005).
  - 5-Methyltetrahydropteroylpenta-L-glutamate + L-Homocysteine => L-Methionine + Tetrahydropteroylpenta-L-gamma-glutamate; recombinant; pH 7.2, 30 °C; concentration(L-Homocysteine) 0.002 M, specific enz. activity 1e-08 ± 1.667e-09 mol s^-1 g^-1, Km(5-Methyltetrahydropteroylpenta-L-glutamate) 1.7e-05 ± 3e-06 M, concentration(5-Methyltetrahydropteroylpenta-L-glutamate) 0 to 0.00015 M
Arabidopsis thaliana: 5-methyltetrahydropteroyltriglutamate---homocysteine S-methyltransferase (EC 2.1.1.14), MS2 (Q9SRV5). Source: Methionine metabolism in plants: chloroplasts are autonomous for de novo methionine synthesis and can import S-adenosylmethionine from the cytosol (PMID 15024005).
  - L-Homocysteine + 5-Methyltetrahydropteroylpenta-L-glutamate => L-Methionine + Tetrahydropteroylpenta-L-gamma-glutamate; recombinant; pH 7.2, 30 °C; specific enz. activity 3.45e-07 ± 2.5e-08 mol s^-1 g^-1, concentration(L-Homocysteine) 0.002 M, Km(5-Methyltetrahydropteroylpenta-L-glutamate) 5.7e-05 ± 6e-06 M, concentration(5-Methyltetrahydropteroylpenta-L-glutamate) 0 to 0.00015 M